Inhibition of the PI3K-Akt-mTORC1 axis reduces the m.3243 A > G mutant load
Constitutive activation of the PI3K-Akt-mTORC1 pathway sustains the m.3243 A > G mtDNA mutation. Chih-Yao Chung, et al. Nat Commun. 2021;12:6409. PMC8568893, F7

A scheme describing how the m.3243 A > G mutation alters cell metabolism, including mitochondrial dysfunction, altered glucose metabolism, redox imbalance and oxidative stress, which may lead to the constitutive activation of the PI3K-Akt-mTORC1 pathway. Pharmacological inhibition of this pathway reduces mutant load, partially rescues mitochondrial function and reduces glucose dependence in a cell-autonomous way. Although the underlying mechanisms for selecting against the mutant mtDNA need further investigations, these findings suggest that the activation of the PI3K-Akt-mTORC1 pathway drives a positive feedback cycle, which maintains/increases mutant mtDNA, augments the metabolic rewiring and thus exacerbates the perturbation of cell signalling. This positive feedback loop may shape the phenotype of the disease and determine disease progression. The scheme was created using BioRender.com.
